Automatic matches of the figure's words to Homo sapiens gene names (unchecked): INPP5E

Caption: Synthetic pathway converts IPP to 3-methyl-3-butenol, 3-methyl-2-butenol, and 3-methylbutanol. IPP is produced by coexpression of the mevalonate pathway genes (atoB, hmgS, hmgR, mk, pmk, and pmd) in E. coli. Three different reactions convert IPP into three different C5 alcohols. Reaction 1 catalyzes the isomerization of IPP to DMAPP. Reaction 2 catalyzes the dephosphorylation of IPP into 3-methyl-3-butenol and DMAPP into 3-methyl-2-butenol. Reaction 3 catalyzes the reduction of 3-methyl-2-butenol to 3-methylbutanol. The synthetic pathway competes with native pathways in E. coli that also use IPP and DMAPP as substrates, such as those for quinone and cell membrane synthesis (in red).
Paper: Synthetic Pathway for Production of Five-Carbon Alcohols from Isopentenyl Diphosphate. Howard H. Chou, et al. Appl Environ Microbiol. 2012 Nov;78(22):7849-7855. PMC3485928, F1
Pathway figure: Synthetic pathway converts IPP to 3-methyl-3-butenol, 3-methyl-2-butenol, and 3-methylbutanol
